3-Ethylcatechol (cpd04115) in ModelSEED biochemistry

formula C8H10O2, charge 0, mass 138.0; SMILES CCc1cccc(O)c1O; InChIKey UUCQGNWZASKXNN-UHFFFAOYSA-N

Synonyms: 2,3-Dihydroxyethylbenzene; 2,3-dihydroxyethylbenzene; 3-Ethyl-benzene-1,2-diol; 3-ethyl-benzene-1,2-diol; 3-ethylbenzene-1,2-diol

KEGG C06728; MetaCyc 3-ETHYLCATECHOL; ChEBI 16572

Formed in:
- NAD + cis-1,2-Dihydro-3-ethylcatechol => NADH + H+ + 3-Ethylcatechol (rxn03624, EC 1.3.1.66)
Consumed in:
- O2 + 3-Ethylcatechol => H+ + 2-Hydroxy-6-oxo-octa-2,4-dienoate (rxn03716, EC 1.13.11.-)